Left side:
- (Z)-4-methylsufinylbutyl-N-(sulfonatooxy)methanimidothioate: CHEBI:183093; formula C6H11NO5S3, charge -2; SMILES CS(=O)CCCC/C([S-])=N/OS(=O)(=O)[O-]
Right side:
- 5-methylsulfinylpentyl nitrile: CHEBI:183095; formula C6H11NOS, charge 0; SMILES CS(=O)CCCCC#N
- sulfur [sulfur atom]: CHEBI:26833; formula S, charge 0; SMILES [S]
- sulfate: CHEBI:16189; formula O4S, charge -2; SMILES O=S(=O)([O-])[O-]
Reaction SMILES (left to right): CS(=O)CCCC/C([S-])=N/OS(=O)(=O)[O-]>>CS(=O)CCCCC#N.S.O=S(=O)([O-])[O-]
Status: approved, chemically balanced.

Literature: PMID:11752388, PMID:15845404

These participants make up RHEA:69244: (Z)-4-methylsufinylbutyl-N-(sulfonatooxy)methanimidothioate = 5-methylsulfinylpentyl nitrile + sulfur + sulfate
Specific form of: a (Z)-N-(sulfonatooxy)alkanimidothioate = a nitrile + sulfur + sulfate (RHEA:59956)
